EC 4.2.1.1: carbonic anhydrase (BRENDA) (part 6 of 30)
Reaction: H2CO3 = CO2 + H2O

Buelbuel, M.; Hisar, O.; Beydemir, S.; Ciftci, M.; Kuefrevioglu, Oe.I. The in vitro and in vivo inhibitory effects of some sulfonamide derivatives on rainbow trout (Oncorhynchus mykiss) erythrocyte carbonic anhydrase activity (2003), J. Enzyme Inhib. Med. Chem., 18, 371-375.
Organisms: Oncorhynchus mykiss
Protein: rainbow trout
Natural substrates and products: H2CO3 <=> CO2 + H2O
Metals and ions: Zn2+ (zinc-metalloenzyme)
Inhibitors (-): 5-(3alpha,12alpha-dihydroxy-5-beta-cholanamido)-1,3,4-thiadiazole-2-sulfonamide; 5-(3alpha,7alpha,12alpha-triacetoxy-5-beta-cholanamido)-1,3,4-thiadiazole-2-sulfonamide; 5-(3alpha,7alpha,12alpha-trihydroxy-5-beta-cholanamido)-1,3,4-thiadiazole-2-sulfonamide; acetazolamide
Specific activity: specific activity 422.5 EU/mg protein
Source tissue: blood; erythrocyte
Names used: CA; carbonic anhydrase; RT erythrocyte CA

Maffia, M.; Rizzello, A.; Acierno, R.; Rollo, M.; Chiloiro, R.; Storelli, C. Carbonic anhydrase activity in tissues of the icefish Chionodraco hamatus and of the red-blooded teleosts Trematomus bernacchii and Anguilla anguilla (2001), J. Exp. Biol., 204, 3983-3992.
Organisms: Anguilla anguilla, Trematomus bernacchii, Chionodraco hamatus
Protein: red-blooded teleost [Anguilla anguilla, Trematomus bernacchii]; icefish, haemoglobinloss teleost [Chionodraco hamatus]
Natural substrates and products: H2CO3 <=> CO2 + H2O [Anguilla anguilla, Chionodraco hamatus, Trematomus bernacchii]
Metals and ions: Zn2+ [Anguilla anguilla, Chionodraco hamatus, Trematomus bernacchii]
Inhibitors (-): acetazolamide [Anguilla anguilla, Trematomus bernacchii]; acetazolamide (noncompetitive reversible inhibitor) [Chionodraco hamatus]; sulfanilamide [Anguilla anguilla, Trematomus bernacchii]; sulfanilamide (noncompetitive reversible inhibitor) [Chionodraco hamatus]
Ki: 0.0000003 mM for acetazolamide (pH 8.5, 0°C) [Chionodraco hamatus]; 0.00000035 mM for acetazolamide (pH 8.5, 0°C) [Trematomus bernacchii]; 0.00000081 mM for acetazolamide (pH 8.5, 0°C) [Anguilla anguilla]; 0.0004 mM for sulfanilamide (pH 8.5, 0°C) [Chionodraco hamatus]; 0.0016 mM for sulfanilamide (pH 8.5, 0°C) [Trematomus bernacchii]; 0.0017 mM for sulfanilamide (pH 8.5, 0°C) [Anguilla anguilla]
KM: 10.41 mM for CO2 (pH 8.5, 0°C) [Chionodraco hamatus]; 11.04 mM for CO2 (pH 8.5, 0°C) [Trematomus bernacchii]; 21.72 mM for CO2 (pH 8.5, 0°C) [Anguilla anguilla]
kcat: 25000 s-1 for CO2 (pH 8.5, 0°C) [Anguilla anguilla]; 55000 s-1 for CO2 (pH 8.5, 0°C) [Trematomus bernacchii]; 66670 s-1 for CO2 (pH 8.5, 0°C) [Chionodraco hamatus]; 66700 s-1 for CO2 (pH 8.5, 0°C) [Chionodraco hamatus]
Specific activity: 7313 µmol/min/mg [Anguilla anguilla]; 25780 µmol/min/mg [Trematomus bernacchii]; 52410 µmol/min/mg [Chionodraco hamatus]
Localisation: cytosol [Anguilla anguilla, Chionodraco hamatus, Trematomus bernacchii]
Source tissue: blood [Anguilla anguilla, Trematomus bernacchii]; gill [Anguilla anguilla, Chionodraco hamatus, Trematomus bernacchii]; intestine [Anguilla anguilla, Chionodraco hamatus, Trematomus bernacchii]; kidney [Anguilla anguilla, Chionodraco hamatus, Trematomus bernacchii]; no CA activity in blood [Chionodraco hamatus]
Molecular weight: 28900 Da (SDS-PAGE) [Chionodraco hamatus]; 29900 Da (SDS-PAGE) [Trematomus bernacchii]; 31200 Da (SDS-PAGE) [Anguilla anguilla]
Thermal stability: 30 °C (stable up to) [Chionodraco hamatus, Trematomus bernacchii]; 40 °C (stable up to) [Anguilla anguilla]
Names used: CA [Anguilla anguilla, Chionodraco hamatus, Trematomus bernacchii]; carbonic anhydrase [Anguilla anguilla, Chionodraco hamatus, Trematomus bernacchii]

Scozzafava, A.; Supuran, C.T. Carbonic anhydrase and matrix metalloproteinase inhibitors: Sulfonylated amino acid hydroxamates with MMP inhibitory properties act as efficient inhibitors of CA isozymes I, II, and IV, and N-hydroxysulfonamides inhibit both these zinc enzymes (2000), J. Med. Chem., 43, 3677-3687.
Organisms: Bos taurus, Homo sapiens
Natural substrates and products: H2CO3 <=> CO2 + H2O [Homo sapiens, Bos taurus]
Metals and ions: Zn2+ (zinc enzyme) [Homo sapiens, Bos taurus]
Inhibitors (-): N-4-methoxyphenylsulfonyl-N-2-nitrobenzyl-L-alanine hydroxamate [Bos taurus, Homo sapiens]; N-4-methoxyphenylsulfonyl-N-benzyl-L-valine hydroxamate [Bos taurus, Homo sapiens]; N-hydroxysulfonamide [Bos taurus, Homo sapiens]; N-n-perfluorobutylsulfonyl-alanine hydroxamate [Bos taurus, Homo sapiens]; N-pentafluorophenylsulfonyl-glycine [Bos taurus, Homo sapiens]; N-pentafluorophenylsulfonyl-glycine hydroxamate [Bos taurus, Homo sapiens]; N-pentafluorophenylsulfonyl-N-4-nitrobenzyl-glycine hydroxamate [Bos taurus, Homo sapiens]; sulfonamide [Bos taurus, Homo sapiens]
Names used: bCA IV [Bos taurus]; CA I [Homo sapiens]; CA II [Homo sapiens]; CA IV [Homo sapiens, Bos taurus]; carbonic anhydrase [Homo sapiens, Bos taurus]; hCA I [Homo sapiens]; HCA II [Homo sapiens]

Abbate, F.; Supuran, C.T.; Scozzafava, A.; Orioloi, P.; Stubbs, M.T.; Klebe, G. Nonaromatic sulfonamide group as an ideal anchor or potent human carbonic anhydrase inhibitors: Role of hydrogen-bonding networks in ligand binding and drug design (2002), J. Med. Chem., 45, 3583-3587.
Organisms: Homo sapiens
Protein: CA2 (P00918)
Natural substrates and products: H2CO3 <=> CO2 + H2O
Metals and ions: Zn2+ (zinc enzyme)
Inhibitors (-): 4-fluorobenzenesulfonamide; sulfamic acid; sulfamide
Crystal structure: crystals obtained by hanging drop technique, hCA II-sulfamate, space group P2(1), a : 42.32 A, b : 41.48 A, c : 72.44 A, hCA II-sulfamide, space group P2(1), a : 42.70 A, b : 41.70 A, c : 73.00 A
Application: medicine (relevance for the drug design of novel CA inhibitors, intersting pharmacological applications)
Names used: CA; carbonic anhydrase; HCA II

Winum, J.Y.; Vullo, D.; Casini, A.; Montero, J.L.; Scozzafava, A.; Supuran, C.T. Carbonic anhydrase inhibitors. Inhibition of cytosolic isozymes I and II and transmembrane, tumor-associated isozyme IX with sulfamates including EMATE also acting as steroid sulfatase inhibitors (2003), J. Med. Chem., 46, 2197-2204.
Organisms: Homo sapiens
Natural substrates and products: H2CO3 <=> CO2 + H2O
Substrates and products: 4-nitrophenyl acetate + H2O -> 4-nitrophenol + acetate
Metals and ions: Zn2+ (zinc enzyme)
Inhibitors (-): 1,2:3,4-di-O-isopropylidene-alpha-D-galactopyranose 6-sulfamate; 1,2:5,6-di-O-isopropylidene-alpha-D-glucofuranose 3-sulfamate; 2,4,6-trichlorophenyl sulfamate; 2-naphthyl sulfamate; 2-naphthylsulfamate; 3-methylphenylsulfamate; 4-acetylamidophenyl sulfamate; 4-bromophenyl sulfamate; 4-chlorophenyl sulfamate (best CA IX inhibitor); 4-cyanophenyl sulfamate; 4-iodophenyl sulfamate; 4-methoxyphenyl sulfamate; 4-methylphenyl sulfamate; 4-nitrophenyl sulfamate; 4-phenoxyphenyl sulfamate; 4-phenylphenyl sulfamate; 4-t-butylphenyl sulfamate; 4-trichloromethylphenyl sulfamate; 5-pentylresorcinylsulfamate; acetazolamide; dehydroepiandrosterone sulfamate; EMATE; estradiol 17 beta-sulfamate; estradiol 3,17 beta-disulfamate (CA II inhibitor); estrone sulfamate; ethoxzolamide; methazolamide; n-octyl sulfamate; pentachlorophenyl sulfamate; pentafluorophenyl sulfamate; phenylsulfamate (best CA I inhibitor); sulfamate; sulfamic acid; topiramate
Ki: 0.0000013 mM for phenylsulfamate (pH 7.4, 25°C, hCA II); 0.0000019 mM for 3-methylphenyl sulfamate (pH 7.4, 25°C, hCA II); 0.0000021 mM for phenylsulfamate (pH 7.4, 25°C, hCA I); 0.0000027 mM for n-octyl sulfamate (pH 7.4, 25°C, hCA II); 0.0000029 mM for 4-t-butylphenyl sulfamate (pH 7.4, 25°C, hCA II); 0.0000035 mM for n-octylsulfamate (pH 7.4, 25°C, hCA I); 0.0000038 mM for 3-methylphenylsulfamate (pH 7.4, 25°C, hCA I); 0.0000038 mM for 4-iodophenyl sulfamate (pH 7.4, 25°C, hCA II); 0.0000046 mM for 4-chlorophenyl sulfamate (pH 7.4, 25°C, hCA I); 0.000005 mM for topiramate (pH 7.4, 25°C, hCA II); 0.000005 mM for estradiol 3,17beta-disulfamate (pH 7.4, 25°C, hCA II); 0.000006 mM for estradiol 3,17beta-disulfamate (pH 7.4, 25°C, hCA I); 0.0000073 mM for 4-bromophenyl sulfamate (pH 7.4, 25°C, hCA I); 0.000008 mM for ethoxzolamide (pH 7.4, 25°C, hCA II); 0.0000095 mM for 4-iodophenyl sulfamate (pH 7.4, 25°C, hCA I); 0.00001 mM for estrone sulfamate (pH 7.4, 25°C, hCA II); 0.000012 mM for acetazolamide (pH 7.4, 25°C, hCA II); 0.000013 mM for estradiol 17beta-sulfamate (pH 7.4, 25°C, hCA II); 0.000014 mM for methazolamide (pH 7.4, 25°C, hCA II); 0.000015 mM for estradiol 17beta-sulfamate (pH 7.4, 25°C, hCA I); 0.000015 mM for 1,2:5,6-di-O-isopropylidene-alpha-D-glucofuranose 3-sulfamate (pH 7.4, 25°C, hCA II); 0.000018 mM for 4-acetylamidophenyl sulfamate (pH 7.4, 25°C, hCA II); 0.000018 mM for 4-chlorophenyl sulfamate (pH 7.4, 25°C, hCA IX); 0.000019 mM for 4-bromophenyl sulfamate (pH 7.4, 25°C, hCA IX); 0.000023 mM for sulfamate (pH 7.4, 25°C, hCA II); 0.000023 mM for 4-iodophenyl sulfamate (pH 7.4, 25°C, hCA IX); 0.000025 mM for ethoxzolamide (pH 7.4, 25°C, hCA I); 0.000025 mM for acetazolamide (pH 7.4, 25°C, hCA IX); 0.000025 mM for n-octylsulfamate (pH 7.4, 25°C, hCA IX); 0.000026 mM for sulfamate (pH 7.4, 25°C, hCA IX); 0.000027 mM for dehydroepiandrosterone sulfamate (pH 7.4, 25°C, hCA II); 0.000027 mM for methazolamide (pH 7.4, 25°C, hCA IX); 0.000028 mM for sulfamate (pH 7.4, 25°C, hCA I); 0.000029 mM for 1,2:3,4-di-O-isopropylidene-alpha-D-galactopyranose 6-sulfamate (pH 7.4, 25°C, hCA II); 0.00003 mM for estrone sulfamate (pH 7.4, 25°C, hCA IX); 0.000031 mM for dehydroepiandrosterone sulfamate (pH 7.4, 25°C, hCA I); 0.000032 mM for 1,2:3,4-di-O-isopropylidene-alpha-D-galactopyranose 6-sulfamate (pH 7.4, 25°C, hCA IX); 0.000032 mM for estradiol 17beta-sulfamate (pH 7.4, 25°C, hCA IX); 0.000033 mM for 4-methoxyphenyl sulfamate (pH 7.4, 25°C, hCA I); 0.000033 mM for 4-t-butylphenyl sulfamate (pH 7.4, 25°C, hCA IX); 0.000034 mM for ethoxzolamide (pH 7.4, 25°C, hCA IX); 0.000034 mM for 4-methoxyphenyl sulfamate (pH 7.4, 25°C, hCA IX); 0.000036 mM for 4-nitrophenyl sulfamate (pH 7.4, 25°C, hCA IX); 0.000037 mM for 4-acetylamidophenyl sulfamate (pH 7.4, 25°C, hCA I); 0.000037 mM for estrone sulfamate (pH 7.4, 25°C, hCA I); 0.000037 mM for 2,4,6-trichlorophenyl sulfamate (pH 7.4, 25°C, hCA IX); 0.000039 mM for 1,2:5,6-di-O-isopropylidene-alpha-D-glucofuranose 3-sulfamate (pH 7.4, 25°C, hCA IX); 0.000039 mM for pentachlorophenyl sulfamate (pH 7.4, 25°C, hCA IX); 0.00004 mM for 4-nitrophenylsulfamate (pH 7.4, 25°C, hCA I); 0.00004 mM for 2-naphthyl sulfamate (pH 7.4, 25°C, hCA IX); 0.000041 mM for 4-cyanophenyl sulfamate (pH 7.4, 25°C, hCA IX); 0.000043 mM for 4-t-butylphenyl sulfamate (pH 7.4, 25°C, hCA I); 0.000043 mM for 5-pentylresorcinylsulfamate (pH 7.4, 25°C, hCA IX); 0.000045 mM for 4-acetylamidophenyl sulfamate (pH 7.4, 25°C, hCA IX); 0.000047 mM for pentafluorophenyl sulfamate (pH 7.4, 25°C, hCA IX); 0.00005 mM for 4-biphenyl sulfamate (pH 7.4, 25°C, hCA IX); 0.000051 mM for 4-phenoxyphenyl sulfamate (pH 7.4, 25°C, hCA IX); 0.000054 mM for dehydroepiandrosterone sulfamate (pH 7.4, 25°C, hCA IX); 0.000054 mM for 4-trifluoromethylphenyl sulfamate (pH 7.4, 25°C, hCA IX); 0.000058 mM for estradiol 3,17beta-disulfamate (pH 7.4, 25°C, hCA IX); 0.000059 mM for 4-methylphenyl sulfamate (pH 7.4, 25°C, hCA IX); 0.000063 mM for 2-naphthyl sulfamate (pH 7.4, 25°C, hCA II)
Ki: 0.000063 mM for phenylsulfamate (pH 7.4, 25°C, hCA IX); 0.000076 mM for 5-pentylresorcinylsulfamate (pH 7.4, 25°C, hCA II); 0.000095 mM for 4-biphenyl sulfamate (pH 7.4, 25°C, hCA II); 0.000098 mM for p-phenoxyphenylsulfamate (pH 7.4, 25°C, hCA II); 0.000103 mM for 2-naphthylsulfamate (pH 7.4, 25°C, hCA I); 0.000105 mM for 5-pentylresorcinyl sulfamate (pH 7.4, 25°C, hCA I); 0.000113 mM for 4-biphenyl sulfamate (pH 7.4, 25°C, hCA I); 0.000113 mM for pentafluorophenyl sulfamate (pH 7.4, 25°C, hCA II); 0.000115 mM for 4-phenoxyphenyl sulfamate (pH 7.4, 25°C, hCA I); 0.000125 mM for pentachlorophenylsulfamate (pH 7.4, 25°C, hCA II); 0.000138 mM for 2,4,6-trichlorophenyl sulfamate (pH 7.4, 25°C, hCA II); 0.000138 mM for 4-trifluoromethylphenyl sulfamate (pH 7.4, 25°C, hCA II); 0.000149 mM for 4-cyanophenylsulfamate (pH 7.4, 25°C, hCA II); 0.00025 mM for topiramate (pH 7.4, 25°C, hCA I); 0.000278 mM for 1,2:5,6-di-O-isopropylidene-alpha-D-glucofuranose 3-sulfamate (pH 7.4, 25°C, hCA I); 0.000315 mM for 1,2:3,4-di-O-isopropylidene-alpha-D-galactopyranose 6-sulfamate (pH 7.4, 25°C, hCA I); 0.000369 mM for p-trifluoromethylphenylsulfamate (pH 7.4, 25°C, hCA I); 0.000415 mM for pentafluorophenyl sulfamate (pH 7.4, 25°C, hCA I); 0.000432 mM for pentachlorophenyl sulfamate (pH 7.4, 25°C, hCA I); 0.000454 mM for 2,4,6-trichlorophenyl sulfamate (pH 7.4, 25°C, hCA I); 0.00048 mM for 4-cyanophenyl sulfamate (pH 7.4, 25°C, hCA I); 0.00078 mM for methazolamide (pH 7.4, 25°C, hCA I); 0.0009 mM for acetazolamide (pH 7.4, 25°C, hCA I); 0.021 mM for sulfamic acid (pH 7.4, 25°C, hCA I); 0.097 mM for sulfamic acid (pH 7.4, 25°C, hCA II)
Localisation: cytosol; membrane (transmembrane isozyme IX)
Cloning: CA I and CA II cDNA expressed in Escherichia coli BL21 (DE3), cDNA hCA IX PCR amplified
Application: medicine (design of novel antitumor properties, mainly for hypoxic tumors that overexpress CA IX)
Names used: CA; CA I; CA II; CA IX; carbonic anhydrase; carbonic anhydrase isozyme I; carbonic anhydrase isozyme II; carbonic anhydrase isozyme IX

Winum, J.Y.; Vullo, D.; Casini, A.; Montero, J.L.; Scozzafava, A.; Supuran, C.T. Carbonic anhydrase inhibitors: Inhibition of transmembrane, tumor-associated isozyme IX, and cytosolic isozymes I and II with aliphatic sulfamates (2003), J. Med. Chem., 46, 5471-5477.
Organisms: Homo sapiens
Natural substrates and products: H2CO3 <=> CO2 + H2O
Metals and ions: Zn2+ (zinc enzyme)
Inhibitors (-): 1H,1H,2H,2H-perfluorodecyl sulfamate; 1H,1H,2H,2H-perfluorooctyl sulfamate; 1H,1H-perfluoroethyl sulfamate; 1H-perfluoroisopropyl sulfamate; 2-phenylethyl sulfamate; 3-chloropropyl sulfamate; 7-alpha-hydroxydehydroepiandrosterone sulfamate; 7-oxodehydroepiandrosterone sulfamate; 7alpha-hydroxyepiandrosterone sulfamate; acetazolamide; benzyl sulfamate; but-3-enyl sulfamate; but-3-ynyl sulfamate; cholesteryl sulfamate; cyclohexyl sulfamate; cyclopentyl sulfamate; dehydroepiandrosterone sulfamate (CA II inhibitor); ethoxzolamide; ethyl sulfamate; fluorenylmethyl sulfamate; isopropyl sulfamate; methazolamide; methyl sulfamate; n-butyl sulfamate; n-decyl sulfamate (CA II inhibitor); n-dodecyl sulfamate; n-hexadecyl sulfamate; n-octadecyl sulfamate; n-octyl sulfamate (inhibition of hCA I, hCA II, and hCA IX); n-pentyl sulfamate; n-propyl sulfamate; n-tetradecyl sulfamate (most potent CA I inhibitor); n-undecyl sulfamate; p-biphenylmethyl sulfamate; p-methylbenzyl sulfamate; phenyl sulfamate
Ki: 0.0000007 mM for n-decyl sulfamate (pH 7.5, 20°C, HCA II); 0.0000011 mM for 2-phenylethyl sulfamate (pH 7.5, 20°C, HCA II); 0.0000027 mM for p-methylbenzyl sulfamate (pH 7.5, 20°C, HCA II); 0.0000034 mM for benzyl sulfamate (pH 7.5, 20°C, HCA II); 0.0000047 mM for n-undecyl sulfamate (pH 7.5, 20°C, HCA II); 0.000008 mM for ethoxzolamide (pH 7.5, 20°C, HCA II); 0.000009 mM for n-dodecyl sulfamate (pH 7.5, 20°C, HCA IX); 0.00001 mM for n-dodecyl sulfamate (pH 7.5, 20°C, HCA II); 0.000012 mM for acetazolamide (pH 7.5, 20°C, HCA II); 0.000012 mM for 2-phenylethyl sulfamate (pH 7.5, 20°C, HCA IX); 0.000013 mM for 7alpha-hydroxyepiandrosterone sulfamate (pH 7.5, 20°C, HCA II); 0.000013 mM for p-methylbenzyl sulfamate (pH 7.5, 20°C, HCA IX); 0.000014 mM for methazolamide (pH 7.5, 20°C, HCA II); 0.000014 mM for benzyl sulfamate (pH 7.5, 20°C, HCA IX); 0.000015 mM for n-tetradecyl sulfamate (pH 7.5, 20°C, HCA IX); 0.000017 mM for n-undecyl sulfamate (pH 7.5, 20°C, HCA IX); 0.000022 mM for n-hexadecyl sulfamate (pH 7.5, 20°C, HCA IX); 0.000023 mM for 7-oxodehydroepiandrosterone sulfamate (pH 7.5, 20°C, HCA II); 0.000023 mM for n-decyl sulfamate (pH 7.5, 20°C, HCA IX); 0.000025 mM for ethoxzolamide (pH 7.5, 20°C, HCA I); 0.000025 mM for acetazolamide (pH 7.5, 20°C, HCA IX); 0.000027 mM for methazolamide (pH 7.5, 20°C, HCA IX); 0.000034 mM for ethoxzolamide (pH 7.5, 20°C, HCA IX); 0.000058 mM for n-pentyl sulfamate (pH 7.5, 20°C, HCA II); 0.00006 mM for cyclohexyl sulfamate (pH 7.5, 20°C, HCA II); 0.000065 mM for 7alpha-hydroxyepiandrosterone sulfamate (pH 7.5, 20°C, HCA IX); 0.00007 mM for n-butyl sulfamate (pH 7.5, 20°C, HCA II); 0.000076 mM for 7-oxodehydroepiandrosterone sulfamate (pH 7.5, 20°C, HCA IX); 0.000087 mM for n-tetradecyl sulfamate (pH 7.5, 20°C, HCA II); 0.000097 mM for n-hexadecyl sulfamate (pH 7.5, 20°C, HCA II); 0.00012 mM for n-octadecyl sulfamate (pH 7.5, 20°C, HCA IX); 0.000126 mM for n-pentyl sulfamate (pH 7.5, 20°C, HCA IX); 0.000129 mM for n-octadecyl sulfamate (pH 7.5, 20°C, HCA II); 0.000142 mM for 1H,1H,2H,2H-perfluorodecyl sulfamate (pH 7.5, 20°C, HCA IX); 0.00015 mM for n-tetradecyl sulfamate (pH 7.5, 20°C, HCA I); 0.00027 mM for n-dodecyl sulfamate (pH 7.5, 20°C, HCA I); 0.000279 mM for 1H-perfluoroisopropyl sulfamate (pH 7.5, 20°C, HCA IX); 0.000335 mM for 1H,1H,2H,2H-perfluorooctyl sulfamate (pH 7.5, 20°C, HCA IX); 0.000386 mM for but-3-enyl sulfamate (pH 7.5, 20°C, HCA IX); 0.00043 mM for n-undecyl sulfamate (pH 7.5, 20°C, HCA I); 0.000458 mM for 1H,1H-perfluoroethyl sulfamate (pH 7.5, 20°C, HCA IX); 0.00053 mM for n-decyl sulfamate (pH 7.5, 20°C, HCA I); 0.00057 mM for 3-chloropropyl sulfamate (pH 7.5, 20°C, HCA II); 0.000633 mM for but-3-ynyl sulfamate (pH 7.5, 20°C, HCA IX); 0.00071 mM for n-pentyl sulfamate (pH 7.5, 20°C, HCA I); 0.00075 mM for n-propyl sulfamate (pH 7.5, 20°C, HCA II); 0.00078 mM for methazolamide (pH 7.5, 20°C, HCA I); 0.000845 mM for 1H,1H-perfluoroethyl sulfamate (pH 7.5, 20°C, HCA II); 0.000883 mM for but-3-enyl sulfamate (pH 7.5, 20°C, HCA II); 0.0009 mM for acetazolamide (pH 7.5, 20°C, HCA I); 0.001 mM for p-methylbenzyl sulfamate (pH 7.5, 20°C, HCA I); 0.001 mM for methyl sulfamate (pH 7.5, 20°C, HCA IX); 0.001 mM for ethyl sulfamate (pH 7.5, 20°C, HCA IX); 0.001 mM for n-propyl sulfamate (pH 7.5, 20°C, HCA IX); 0.001 mM for isopropyl sulfamate (pH 7.5, 20°C, HCA IX); 0.001 mM for n-butyl sulfamate (pH 7.5, 20°C, HCA IX); 0.00158 mM for 1H-perfluoroisopropyl sulfamate (pH 7.5, 20°C, HCA II); 0.0031 mM for n-butyl sulfamate (pH 7.5, 20°C, HCA I); 0.00354 mM for 1H-perfluoroisopropyl sulfamate (pH 7.5, 20°C, HCA I); 0.0037 mM for n-propyl sulfamate (pH 7.5, 20°C, HCA I); 0.004 mM for 7alpha-hydroxyepiandrosterone sulfamate (pH 7.5, 20°C, HCA I); 0.0041 mM for 2-phenylethyl sulfamate (pH 7.5, 20°C, HCA I); 0.0041 mM for 7-oxodehydroepiandrosterone sulfamate (pH 7.5, 20°C, HCA I); 0.0045 mM for fluorenylmethylsulfamate (pH 7.5, 20°C, HCA II); 0.00462 mM for 3-chloropropyl sulfamate (pH 7.5, 20°C, HCA I)
Ki: 0.0055 mM for ethyl sulfamate (pH 7.5, 20°C, HCA II); 0.0059 mM for but-3-ynyl sulfamate (pH 7.5, 20°C, HCA II); 0.006 mM for methyl sulfamate (pH 7.5, 20°C, HCA II); 0.0076 mM for benzyl sulfamate (pH 7.5, 20°C, HCA I); 0.0078 mM for 1H,1H-perfluoroethyl sulfamate (pH 7.5, 20°C, HCA I); 0.008 mM for 1H,1H,2H,2H-perfluorooctyl sulfamate (pH 7.5, 20°C, HCA II); 0.009 mM for 1H,1H,2H,2H-perfluorodecyl sulfamate (pH 7.5, 20°C, HCA II); 0.01 mM for isopropyl sulfamate (pH 7.5, 20°C, HCA II); 0.038 mM for ethyl sulfamate (pH 7.5, 20°C, HCA I); 0.038 mM for fluorenylmethyl sulfamate (pH 7.5, 20°C, HCA I); 0.04 mM for methyl sulfamate (pH 7.5, 20°C, HCA I); 0.058 mM for n-hexadecyl sulfamate (pH 7.5, 20°C, HCA I); 0.059 mM for cyclohexyl sulfamate (pH 7.5, 20°C, HCA I); 0.065 mM for n-octadecyl sulfamate (pH 7.5, 20°C, HCA I); 0.4 mM for 1H,1H,2H,2H-perfluorooctyl sulfamate (pH 7.5, 20°C, HCA I); 0.69 mM for isopropyl sulfamate (pH 7.5, 20°C, HCA I); 0.8 mM for but-3-enyl sulfamate (pH 7.5, 20°C, HCA I); 0.99 mM for but-3-ynyl sulfamate (pH 7.5, 20°C, HCA I); 1 mM for 1H,1H,2H,2H-perfluorodecyl sulfamate (pH 7.5, 20°C, HCA I)
Localisation: cytosol (isozymes I and II); membrane (transmembrane tumor-associated isozyme IX)
Cloning: CA I and CA II cDNA expressed in Escherichia coli BL21 (DE3)
Purification: recombinant enzymes
Names used: CA; CA I; CA II; CA IX; carbonic anhydrase; carbonic anhydrase isozyme I; carbonic anhydrase isozyme II; carbonic anhydrase isozyme IX; hCA I; HCA II; hCA IX

Ulmasov, B.; Waheed, A.; Shah, G.N.; Grubb, J.H.; Sly, W.S.; Tu, C.; Silverman, D.N. Purification and kinetic analysis of recombinant CA XII, a membrane carbonic anhydrase overexpressed in certain cancers (2000), Proc. Natl. Acad. Sci. USA, 97, 14212-14217.
Organisms: Homo sapiens
Natural substrates and products: H2CO3 <=> CO2 + H2O
Substrates and products: 4-nitrophenyl acetate + H2O <=> 4-nitrophenol + acetate
Metals and ions: Zn2+
Inhibitors (-): acetazolamide; ethoxzolamide
Ki: 0.000002 mM for ethoxzolamide (pH 7.5, 25°C, wild-type CA XII)
kcat: 0.0004 s-1 for CO2 (pH 7.5, 25°C, wild-type CA XII)
Localisation: membrane (transmembrane glycoprotein with an active extracellular CA domain)
Post-translational modification: glycoprotein
Variants: H64A (site-directed mutagenesis); H64R (site-directed mutagenesis)
Molecular weight: 44000 Da (SDS-PAGE)
pH optimum: 7.6 (hydration of CO2); 9.5 (hydrolysis of 4-nitrophenyl acetate)
pH range: 4.5-9.5 (hydrolysis of 4-nitrophenyl acetate); 5.6-9.8 (hydration of CO2)
Cloning: cDNA expressed in CHO-K1 cells
Application: medicine (overexpressed on cell surfaces of certain cancers, potential target for chemotherapeutic agents)
Names used: carbonic anhydrase XII

Karhumaa, P.; Leinonen, J.; Parkkila, S.; Kaunisto, K.; Tapanainen, J.; Rajaniemi, H. The identification of secreted carbonic anhydrase VI as a constitutive glycoprotein of human and rat milk (2001), Proc. Natl. Acad. Sci. USA, 98, 11604-11608.
Organisms: Homo sapiens, Rattus norvegicus, Rattus norvegicus Sprague-Dawley
Protein: Sprague-Dawley [Rattus norvegicus, Rattus norvegicus Sprague-Dawley]
Natural substrates and products: H2CO3 <=> CO2 + H2O [Homo sapiens, Rattus norvegicus, Rattus norvegicus Sprague-Dawley]
Metals and ions: Zn2+ [Homo sapiens, Rattus norvegicus]
Source tissue: mammary gland [Rattus norvegicus]; milk [Rattus norvegicus]; milk (eight times higher in colostrum than in mature milk) [Homo sapiens]; saliva [Homo sapiens]; salivary gland [Rattus norvegicus]
Post-translational modification: glycoprotein [Homo sapiens, Rattus norvegicus]
Molecular weight: 42000 Da (Western blot) [Homo sapiens]; 42000 Da (plus additional minor 36000 Da band, Western blot) [Rattus norvegicus]
Names used: CA VI [Homo sapiens, Rattus norvegicus]; carbonic anhydrase VI [Homo sapiens, Rattus norvegicus]

Whittington, D.A.; Waheed, A.; Ulmasov, B.; Shah, G.N.; Grubb, J.H.; Sly, W.S.; Christianson, D.W. Crystal structure of the dimeric extracellular domain of human carbonic anhydrase XII, a bitopic membrane protein overexpressed in certain cancer tumor cells (2001), Proc. Natl. Acad. Sci. USA, 98, 9545-9550.
Organisms: Homo sapiens
Protein: CA12 (O43570)
Natural substrates and products: H2CO3 <=> CO2 + H2O
Metals and ions: Zn2+ (zinc enzyme)
Inhibitors (-): acetazolamide
Localisation: cytosol (cytosolic isozyme CA II); membrane (membrane protein overexpressed in certain cancer tumor cells)
Subunits: dimer (2 * 30000, CA XII, SDS-PAGE)
Molecular weight: 30000 Da (2 * 30000, CA XII, SDS-PAGE); 30000-31000 Da (CA XII, amino acid sequence, SDS-PAGE); 60000 Da (CA XII, gel filtration)
Crystal structure: CA XII crystallized by the hanging drop vapor diffusion method, space group C2 with unit cell dimensions a : 146.7 A, b : 44.6 A, c : 85.2 A
Cloning: CA XII expressed in Escherichia coli AD494(DE3)
Names used: CA; hCA XII; human carbonic anhydrase XII; isozyme CA II; isozyme CA IV

Slaymaker, D.H.; Navarre, D.A.; Clark, D.; del Pozo, O.; Martin, G.B.; Klessig, D.F. The tobacco salicylic acid-binding protein 3 (SABP3) is the chloroplast carbonic anhydrase, which exhibits antioxidant activity and plays a role in the hypersensitive defense response (2002), Proc. Natl. Acad. Sci. USA, 99, 11640-11645.
Organisms: Nicotiana tabacum
Protein: CA (Q8W183)
Natural substrates and products: H2CO3 <=> CO2 + H2O (plays a role in the hypersensitive defense response)
Substrates and products: H2CO3 <=> CO2 + H2O
Metals and ions: Zn2+
Specific activity: specific activity 300 dpm hr-1 microgram-1
Localisation: chloroplast
Source tissue: leaf
Subunits: oligomer (6-8 * 30000, SDS-PAGE)
Molecular weight: 30000 Da (amino acid sequence); 220000 Da (gel filtration)
Cloning: cDNA cloned and expressed in Saccharomyces cerevisiae, also expressed in Escherichia coli
Names used: CA; carbonic anhydrase; chloroplast carbonic anhydrase; SABP3; tobacco salicylic acid-binding protein 3

Premkumar, L.; Bageshwar, U.K.; Gokhman, I.; Zamir, A.; Sussman, J.L. An unusual halotolerant alpha-type carbonic anhydrase from the alga Dunaliella salina functionally expressed in Escherichia coli (2003), Protein Expr. Purif., 28, 151-157.
Organisms: Dunaliella salina
Protein: DCA (P54212)
Natural substrates and products: H2CO3 <=> CO2 + H2O
Substrates and products: 4-nitrophenyl acetate + H2O <=> 4-nitrophenol + acetate
Specific activity: specific activity 393 U/mg, enzyme units are defined as Wilbur-Anderson (WA) units; 0.161 µmol/min/mg
Localisation: plasma membrane
Molecular weight: 60000 Da (Western blot analysis, SDS-PAGE)
Stability: presence of salt, 0-4 M NaCl, during Dca storage has no effect on the enzyme stability and activity
Storage: -20°C, Tris-SO4, pH 8.8, purified enzyme, solution remains fully soluble and active for at least 2 months; -80°C, recombinant bacterial cell pellets can be stored for several months without apparent loss in enzyme activity; 4°C, Tris-SO4, pH 8.8, purified enzyme, solution remains fully soluble and active for at least 2 months
Cloning: functionally expressed in Escherichia coli Origami B(DE3)pLys
Purification: recombinant enzyme
Names used: alpha-type carbonic anhydrase; Dca

Cronk, J.D.; Endrizzi, J.A.; Cronk, M.R.; O'Neill, J.W.; Zhang, K.Y.J. Crystal structure of E. coli beta-carbonic anhydrase, an enzyme with a n unusual pH-dependent activity (2001), Protein Sci., 10, 911-922.
Organisms: Escherichia coli
Protein: can (P61517)
Natural substrates and products: H2CO3 <=> CO2 + H2O
Metals and ions: Zn2+ (active-site zinc)
Subunits: tetramer
Crystal structure: 2 different tetragonal crystal forms, form 1 space group P4(2)2(1)2, unit cell dimensions a : b : 68.54 A, c : 85.88A, form 2 space group P4(3)22, a : : b : 81.24 A, c : 162.14 A
Cloning: overexpressed in transformed Escherichia coli cultures, expression in yeast, complements the growth defect in a yeast beta-CA knockout in Saccharomyces cerevisiae DELTA NCE103
Names used: beta-CA; beta-carbonic anhydrase; CA; carbonate hydrolase; carbonic anhydrase; ECCA

Hilvo, M.; Tolvanen, M.; Clark, A.; Shen, B.; Shah, G.N.; Waheed, A.; Halmi, P.; Hanninen, M.; Hamalainen, J.M.; Vihinen, M.; Sly, W.S.; Parkkila, S. Characterization of CA XV, a new GPI-anchored form of carbonic anhydrase (2005), Biochem. J., 392, 83-92.
Organisms: Homo sapiens, Mus musculus, Pan troglodytes
Protein: CA4 (P22748) (no expression of carbonic anhydrase XV) [Homo sapiens]; Ca15 (Q99N23) [Mus musculus]; no expression of carbonic anhydrase XV [Pan troglodytes]
Localisation: membrane (glycosylphosphatidylinositol-anchored membrane protein) [Mus musculus]
Source tissue: brain (carbonic anhydrase XV) [Mus musculus]; kidney (carbonic anhydrase XV) [Mus musculus]; testis (carbonic anhydrase XV) [Mus musculus]
Post-translational modification: glycoprotein [Mus musculus]
Subunits: in SDS-PAGE the enzyme migrates as a 66000 Da disulfide-linked dimer, which turnes into a 31000 Da monomer upon reduction with DTT [Mus musculus]
Cloning: expression in COS-7 cells or in Escherichia coli [Mus musculus]
Names used: Ca XV [Mus musculus]; carbonic anhydrase XV [Mus musculus]

Duda, D.M.; Tu, C.; Fisher, S.Z.; An, H.; Yoshioka, C.; Govindasamy, L.; Laipis, P.J.; Agbandje-McKenna, M.; Silverman, D.N.; McKenna, R. Human carbonic anhydrase III: structural and kinetic study of catalysis and proton transfer (2005), Biochemistry, 44, 10046-10053.
Organisms: Homo sapiens
Protein: CA3 (P07451)
kcat: 2000 s-1 for CO2 (25°C, mutant enzyme C183S/C188S); 22000 s-1 for CO2 (25°C, mutant enzyme F198L/C183S/C188S)
Variants: C183S/C188S (mutations at positions 183 and 188 are to enhance crystallization by removing oxidizable cysteine residues. The positions of residues 183 and 188 are solvent exposed on the side of the enzyme opposite to the active site. The mutations C183S and C188S do not affect catalysis); F198L/C183S/C188S (the ratio of turnover-number to Km-value for hydration of CO2 of mutant enzyme F198L/C183S/C188S is 25fold higher than the ratio of wild-type enzyme and mutant enzyme C183S/C188S)
Crystal structure: crystal structures of C-terminal hexahistidine-tagged carbonic anhydrase III and F198L carbonic anhydrase III, hanging-drop vapour diffusion method, 2.1 A resolution
Names used: carbonic anhydrase III; hCA III

ึzensoy, O.; Nishimori, I.; Vullo, D.; Puccetti, L.; Scozzafava, A.; Supuran, C.T. Carbonic anhydrase inhibitors: inhibition of the human transmembrane isozyme XIV with a library of aromatic/heterocyclic sulfonamides (2005), Bioorg. Med. Chem., 13, 6089-6093.
Organisms: Homo sapiens
Protein: CA12 (O43570), CA9 (Q16790), CA14 (Q9ULX7) (CA12 (O43570): recombinant; CA9 (Q16790): recombinant; CA14 (Q9ULX7): carbonic anhydrase 14 precursor; recombinant)
Substrates and products: CO2 + H2O -> H2CO3
Inhibitors (-): 3-[(anilinocarbonyl)amino]benzenesulfonamide; 4-(aminosulfonyl)-N-[2-[4-(aminosulfonyl)phenyl]ethyl]benzamide; 4-aminoethylbenzenesulfonamide; 4-[(acetyloxy)amino]-N-[4-(aminosulfonyl)phenyl]benzenesulfonamide; 4-[(anilinocarbonyl)amino]-6-chlorobenzene-1,3-disulfonamide; 4-[(methylsulfonyl)amino]benzenesulfonamide; 4-[(phenylsulfonyl)amino]benzenesulfonamide; 4-[2-[(anilinocarbonothioyl)amino]ethyl]benzenesulfonamide; 4-[2-[(anilinocarbonyl)amino]ethyl]benzenesulfonamide; 4-[2-[([[4-(aminosulfonyl)phenyl]amino]carbonothioyl)amino]ethyl]benzenesulfonamide; 4-[[(anilinocarbonothioyl)amino]methyl]benzenesulfonamide; 4-[[(phenylsulfonyl)amino]methyl]benzenesulfonamide; 5-[[(4-bromophenyl)sulfonyl]amino]-1,3,4-thiadiazole-2-sulfonamide; 5-[[(4-nitrophenyl)sulfonyl]amino]-1,3,4-thiadiazole-2-sulfonamide; acetazolamide; ethoxzolamide; homosulfanilamide; N-(5-sulfamoyl-1,3,4-thiadiazol-2-yl)furan-2-carboxamide; N-[4-(aminosulfonyl)phenyl]-2,2,2-trifluoroacetamide; N-[4-(aminosulfonyl)phenyl]-2,2-dimethylpropanamide; N-[4-(aminosulfonyl)phenyl]-2-methylpropanamide; N-[4-(aminosulfonyl)phenyl]acetamide; N-[4-(aminosulfonyl)phenyl]benzamide; N-[4-(aminosulfonyl)phenyl]butanamide; N-[4-(aminosulfonyl)phenyl]pentanamide; N-[4-(aminosulfonyl)phenyl]propanamide; sulfanilamide
Ki: 0.0000003 mM for homosulfanilamide (pH 7.5, catalytic domain of cloned isoenzyme); 0.0000019 mM for 5-[[(4-nitrophenyl)sulfonyl]amino]-1,3,4-thiadiazole-2-sulfonamide (pH 7.5, catalytic domain of cloned isoenzyme); 0.0000024 mM for N-(5-sulfamoyl-1,3,4-thiadiazol-2-yl)furan-2-carboxamide (pH 7.5, catalytic domain of cloned isoenzyme); 0.000003 mM for 4-[2-[([[4-(aminosulfonyl)phenyl]amino]carbonothioyl)amino]ethyl]benzenesulfonamide (pH 7.5, catalytic domain of cloned isoenzyme); 0.0000032 mM for 4-aminoethylbenzenesulfonamide (pH 7.5, catalytic domain of cloned isoenzyme); 0.0000033 mM for 5-[[(4-bromophenyl)sulfonyl]amino]-1,3,4-thiadiazole-2-sulfonamide (pH 7.5, catalytic domain of cloned isoenzyme); 0.0000057 mM for acetazolamide (pH 7.5, catalytic domain of cloned isoenzyme); 0.00001 mM for 3-[(anilinocarbonyl)amino]benzenesulfonamide (pH 7.5, catalytic domain of cloned isoenzyme); 0.00001 mM for 5-[[(4-nitrophenyl)sulfonyl]amino]-1,3,4-thiadiazole-2-sulfonamide (pH 7.5, full-length recombinant enzyme); 0.000012 mM for 4-(aminosulfonyl)-N-[2-[4-(aminosulfonyl)phenyl]ethyl]benzamide (pH 7.5, catalytic domain of cloned isoenzyme); 0.000013 mM for 4-(aminosulfonyl)-N-[2-[4-(aminosulfonyl)phenyl]ethyl]benzamide (pH 7.5, catalytic domain of cloned isoenzyme); 0.000013 mM for 4-[2-[(anilinocarbonyl)amino]ethyl]benzenesulfonamide (pH 7.5, catalytic domain of cloned isoenzyme); 0.000013 mM for N-(5-sulfamoyl-1,3,4-thiadiazol-2-yl)furan-2-carboxamide (pH 7.5, catalytic domain of cloned isoenzyme); 0.000013 mM for 5-[[(4-bromophenyl)sulfonyl]amino]-1,3,4-thiadiazole-2-sulfonamide (pH 7.5, full-length recombinant enzyme); 0.000014 mM for 3-[(anilinocarbonyl)amino]benzenesulfonamide (pH 7.5, catalytic domain of cloned isoenzyme); 0.000016 mM for 5-[[(4-nitrophenyl)sulfonyl]amino]-1,3,4-thiadiazole-2-sulfonamide (pH 7.5, catalytic domain of cloned isoenzyme); 0.000018 mM for 4-[[(anilinocarbonothioyl)amino]methyl]benzenesulfonamide (pH 7.5, catalytic domain of cloned isoenzyme); 0.000018 mM for 4-[2-[(anilinocarbonyl)amino]ethyl]benzenesulfonamide (pH 7.5, catalytic domain of cloned isoenzyme); 0.000021 mM for N-[4-(aminosulfonyl)phenyl]benzamide (pH 7.5, catalytic domain of cloned isoenzyme); 0.000021 mM for 4-[2-[(anilinocarbonothioyl)amino]ethyl]benzenesulfonamide (pH 7.5, catalytic domain of cloned isoenzyme); 0.000021 mM for 5-[[(4-bromophenyl)sulfonyl]amino]-1,3,4-thiadiazole-2-sulfonamide (pH 7.5, catalytic domain of cloned isoenzyme); 0.000022 mM for ethoxzolamide (pH 7.5, catalytic domain of cloned isoenzyme); 0.000023 mM for N-(5-sulfamoyl-1,3,4-thiadiazol-2-yl)furan-2-carboxamide (pH 7.5, full-length recombinant enzyme); 0.000024 mM for 4-[2-[(anilinocarbonothioyl)amino]ethyl]benzenesulfonamide (pH 7.5, catalytic domain of cloned isoenzyme); 0.000025 mM for acetazolamide (pH 7.5, catalytic domain of cloned isoenzyme); 0.000025 mM for ethoxzolamide (pH 7.5, full-length recombinant enzyme); 0.000026 mM for 4-[[(anilinocarbonothioyl)amino]methyl]benzenesulfonamide (pH 7.5, catalytic domain of cloned isoenzyme); 0.000031 mM for N-[4-(aminosulfonyl)phenyl]-2,2,2-trifluoroacetamide (pH 7.5, catalytic domain of cloned isoenzyme); 0.000033 mM for 4-[(methylsulfonyl)amino]benzenesulfonamide (pH 7.5, catalytic domain of cloned isoenzyme); 0.000033 mM for 4-aminoethylbenzenesulfonamide (pH 7.5, catalytic domain of cloned isoenzyme); 0.000037 mM for sulfanilamide (pH 7.5, catalytic domain of cloned isoenzyme); 0.000037 mM for 4-[(acetyloxy)amino]-N-[4-(aminosulfonyl)phenyl]benzenesulfonamide (pH 7.5, catalytic domain of cloned isoenzyme); 0.00004 mM for 4-[[(phenylsulfonyl)amino]methyl]benzenesulfonamide (pH 7.5, catalytic domain of cloned isoenzyme); 0.000041 mM for acetazolamide (pH 7.5, full-length recombinant enzyme); 0.000049 mM for N-[4-(aminosulfonyl)phenyl]acetamide (pH 7.5, catalytic domain of cloned isoenzyme); 0.00005 mM for ethoxzolamide (pH 7.5, catalytic domain of cloned isoenzyme); 0.000052 mM for 4-[(phenylsulfonyl)amino]benzenesulfonamide (pH 7.5, catalytic domain of cloned isoenzyme)